Left side:
- 2-methoxyestrone: CHEBI:1189; formula C19H24O3, charge 0; SMILES COc1cc2c(cc1O)CC[C@@H]1[C@@H]2CC[C@]2(C)C(=O)CC[C@@H]12
- UDP-alpha-D-glucuronate [UDP-α-D-glucuronate(3−)]: CHEBI:58052; formula C15H19N2O18P2, charge -3; SMILES O=C([O-])[C@H]1O[C@H](OP(=O)([O-])OP(=O)([O-])OC[C@H]2O[C@@H](n3ccc(=O)[nH]c3=O)[C@H](O)[C@@H]2O)[C@H](O)[C@@H](O)[C@@H]1O
Right side:
- 2-methoxyestrone 3-O-(beta-D-glucuronate) [2-methoxyestrone 3-O-(β-D-glucuronide)(1−)]: CHEBI:136971; formula C25H31O9, charge -1; SMILES COc1cc2c(cc1O[C@@H]1O[C@H](C(=O)[O-])[C@@H](O)[C@H](O)[C@H]1O)CC[C@@H]1[C@@H]2CC[C@]2(C)C(=O)CC[C@@H]12
- UDP [UDP(3−)]: CHEBI:58223; formula C9H11N2O12P2, charge -3; SMILES O=c1ccn([C@@H]2O[C@H](COP(=O)([O-])OP(=O)([O-])[O-])[C@@H](O)[C@H]2O)c(=O)[nH]1
- H(+) [hydron]: CHEBI:15378; formula H, charge 1; SMILES [H+]
Reaction SMILES (left to right): [H][C@@]12CCC3=C(C=C(OC)C(O)=C3)[C@@]1([H])CC[C@]1(C)C(=O)CC[C@@]21[H].O=C1C=CN([C@@H]2O[C@H](COP(=O)([O-])OP(=O)([O-])O[C@H]3O[C@H](C(=O)[O-])[C@@H](O)[C@H](O)[C@H]3O)[C@@H](O)[C@H]2O)C(=O)N1>>[H][C@@]12CCC3=C(C=C(OC)C(O[C@@H]4O[C@H](C(=O)[O-])[C@@H](O)[C@H](O)[C@H]4O)=C3)[C@@]1([H])CC[C@]1(C)C(=O)CC[C@@]21[H].O=C1C=CN([C@@H]2O[C@H](COP(=O)([O-])OP(=O)([O-])[O-])[C@@H](O)[C@H]2O)C(=O)N1.[H+]
Status: approved, chemically balanced.

Enzymes curated in Swiss-Prot (2 proteins, 2 organisms):
- Homo sapiens (Human): UGT1A8, UDP-glucuronosyltransferase 1A8 (Q9HAW9; physiological direction left-to-right; experimental; PMID:15472229)
- Rattus norvegicus (Rat): Ugt1a8, UDP-glucuronosyltransferase 1A8 (Q64634; physiological direction left-to-right; by similarity)

Literature: PMID:15472229

These participants make up RHEA:53064: 2-methoxyestrone + UDP-alpha-D-glucuronate = 2-methoxyestrone 3-O-(beta-D-glucuronate) + UDP + H(+)
Gene Ontology function: GO:0015020 glucuronosyltransferase activity
Specific form of: alcohol glucuronate acceptor + UDP-alpha-D-glucuronate = a beta-D-glucuronoside + UDP + H(+) (RHEA:63692)
